MNXR207020: reaction in the MetaNetX namespace

Reaction: L-leucine (MNXM1106761) + L-glutamate (MNXM741173) + L-tryptophan (MNXM741553) = Tryptophanyl-Glutamyl-Leucine (MNXM1560780) + 2 H2O (WATER)
Mass and charge balanced.
Compounds:
- L-leucine (MNXM1106761; chebi:57427), C6H13NO2, charge 0, SMILES CC(C)C[C@H]([NH3+])C(=O)[O-]
- L-glutamate (MNXM741173; chebi:29985), C5H8NO4, charge -1, SMILES [NH3+][C@@H](CCC(=O)[O-])C(=O)[O-]
- L-tryptophan (MNXM741553; chebi:57912), C11H12N2O2, charge 0, SMILES [NH3+][C@@H](CC1=CNC2=C1C=CC=C2)C(=O)[O-]
- Tryptophanyl-Glutamyl-Leucine (MNXM1560780; vmhM:trpgluleu), C22H29N4O6, charge -1, SMILES CC(C)CC(N=C(O)C(CCC(=O)[O-])N=C(O)C(N)CC1=CNC2=CC=CC=C12)C(=O)O
- H2O (WATER; mnx:WATER), H2O, charge 0, SMILES [H]O[H]

The same reaction in each source database:
- VMH TRPGLULEUr: 2 Water + Tryptophanyl-Glutamyl-Leucine => L-glutamate + L-leucine + L-tryptophan
